Reaction: NADH + H+ + O2 + o-Toluate <-> NAD+ + 1,2-Dihydroxy-6-methylcyclohexa-3,5-dienecarboxylate (SABIO-RK)